MYD88-independent TLR4 signaling pathway leading to interferon production (Human)
Organism: Homo sapiens
Type: Gene Ontology causal activity model

Activities:
1. signaling receptor activity, enabled by TLR4 [PMID 18222170]
   input: TIRAP [PMID 18222170]
   occurs in: endosome membrane [PMID 18222170]
   part of: toll-like receptor 4 signaling pathway [PMID 18222170]
   small-molecule activator (+): lipopolysaccharide
   directly positively regulates (+) step 2 (TICAM2 molecular adaptor activity)
2. molecular adaptor activity, enabled by TICAM2 [PMID 28630139]
   input: MYD88 [PMID 28630139]
   occurs in: endosome membrane [PMID 28630139]
   part of: toll-like receptor 4 signaling pathway (part of toll-like receptor 4 signaling pathway) [PMID 28630139]
   directly positively regulates (+) step 3 (TICAM1 molecular adaptor activity) [PMID 28630139]
3. molecular adaptor activity, enabled by TICAM1 [PMID 12471095]
   input: TRAF3 [PMID 28049150]
   occurs in: endosome membrane [PMID 18222170]
   part of: toll-like receptor 4 signaling pathway [PMID 12471095]
   directly positively regulates (+) step 4 (TRAF3 ubiquitin protein ligase activity) [PMID 12471095]
4. ubiquitin protein ligase activity, enabled by TRAF3 [PMID 19898473]
   input: TRAF3 [PMID 19898473]
   occurs in: endosome membrane [PMID 18222170]
   part of: toll-like receptor 4 signaling pathway [PMID 18222170]
   directly positively regulates (+) step 5 (TBK1 protein serine/threonine kinase activity) [PMID 19898473]
5. protein serine/threonine kinase activity, enabled by TBK1 [PMID 14703513]
   input: IRF3 [PMID 14703513]
   occurs in: cytoplasm [PMID 14703513]
   part of: toll-like receptor 4 signaling pathway [PMID 28747347]
   directly positively regulates (+) step 6 (IRF3 DNA-binding transcription factor activity) [PMID 14703513]
6. DNA-binding transcription factor activity, enabled by IRF3 [PMID 8524823]
   occurs in: chromatin [PMID 8524823]
   part of: toll-like receptor 4 signaling pathway [PMID 25636800]

Gene products: IRF3, MYD88, TBK1, TICAM1, TICAM2, TIRAP, TLR4, TRAF3